# NOR antigen biosynthesis
KEGG network element N01680, Homo sapiens
Type: Reference

Definition
LacCer -- A4GALT*NOR -> Pk -- B3GALNT1*P -> P -- A4GALT*NOR -> NOR1 -- B3GALNT1*P -> NORint -- A4GALT*NOR -> NOR2

Steps
(1) LacCer (Lactosylceramide) is converted or moved to Pk (Globotriaosylceramide) by A4GALT*NOR (A4GALT*).
(2) Pk is converted or moved to P (Globoside) by B3GALNT1*P (B3GALNT1*).
(3) P is converted or moved to NOR1 (IV4-alpha-Gal-Gb4Cer) by A4GALT*NOR.
(4) NOR1 is converted or moved to NORint by B3GALNT1*P.
(5) NORint is converted or moved to NOR2 (NOR2 antigen) by A4GALT*NOR.

Variants
* 53947v2 (A4GALT*NOR)  A4GALT P1+, Pk+, NOR+ allele
* 8706v1 (B3GALNT1*P)  B3GALNT1 P+ allele

Metabolites
* Lactosylceramide (G00092)
* Globotriaosylceramide (G00093)
* Globoside (G00094)
* IV4-alpha-Gal-Gb4Cer (G11492)
* NORint (G13080)
* NOR2 antigen (G13081)

Genes
* A4GALT; alpha 1,4-galactosyltransferase (P blood group) (GeneID 53947)
* B3GALNT1; beta-1,3-N-acetylgalactosaminyltransferase 1 (globoside blood group) (GeneID 8706)

Network maps
* Blood group carbohydrate antigen biosynthesis (nt06035)

Pathways
* Glycosphingolipid biosynthesis - globo and isoglobo series (hsa00603)

References
* Kaczmarek R et al. Human Gb3/CD77 synthase reveals specificity toward two or four different acceptors depending on amino acid at position 211, creating P(k), P1 and NOR  blood group antigens. Biochem Biophys Res Commun 470:168-174 (2016) doi:10.1016/j.bbrc.2016.01.017
* Suchanowska A et al. A single point mutation in the gene encoding Gb3/CD77 synthase causes a rare inherited polyagglutination syndrome. J Biol Chem 287:38220-30 (2012) doi:10.1074/jbc.M112.408286
